Pathway figure: ((Schematic illustration of FB-NPs delivering farrerol to activate Nrf2 pathway and inhibit RGC degeneration
Paper: PMC12489836
Possible Homo sapiens genes, matched automatically to the figure's text: ACSL4, GPX4, RPE
